COL25A1
Organism: Homo sapiens
Identifier: Q9BXS0
Protein name: Collagen alpha-1(XXV) chain

Regulation collected from pathway and interaction resources:
- AR (Androgen receptor) regulates transcription of COL25A1 [HTRIdb; PMID 20610535]
- FOXP3 (Forkhead box protein P3) regulates transcription of COL25A1 [HTRIdb; PMID 20554955]
- Binding partners, no direction known: APP [HINT, HPRD; PMID 11927537, 15522881]; COL25A1 [HPRD, IntAct; PMID 15522881]

Intercellular roles and location: ecm, extracellular, intracellular, transmembrane, transmembrane predicted